# IRS4 mutation
KEGG variant 8471v1, Homo sapiens
Type: Loss of function
Gene: IRS4  insulin receptor substrate 4

## Variations
  mutations; OmimVar: 300904

## Networks
  Hormone/cytokine signaling (nt06325)

## Diseases
  Congenital nongoitrous hypothyroidism (CHNG) (H00250)

## References
  Heinen CA et al. Mutations in IRS4 are associated with central hypothyroidism. J Med Genet 55:693-700 (2018) PMID:30061370
